L-histidine degradation into L-glutamate in Anaeromyxobacter dehalogenans (strain ATCC BAA-258 / DSM 21875 / 2CP-1)

Class: Amino-acid degradation

Sub-pathway: N-formimidoyl-L-glutamate from L-histidine
Step 1 of 3: Histidine ammonia-lyase, gene hutH (A2cp1_2116), UniProt B8J950, EC 4.3.1.3
  L-histidine = trans-urocanate + NH4(+) [RHEA:21232]
  Location: Cytoplasm
  Evidence for the pathway: by sequence model
Step 3 of 3: Imidazolonepropionase, gene hutI (A2cp1_2448), UniProt B8JBF9, EC 3.5.2.7
  4-imidazolone-5-propanoate + H2O = N-formimidoyl-L-glutamate [RHEA:23660]
  Cofactors: Zn(2+), Fe(3+)
  Location: Cytoplasm
  Function: Catalyzes the hydrolytic cleavage of the carbon-nitrogen bond in imidazolone-5-propanoate to yield N-formimidoyl-L-glutamate. It is the third step in the universal histidine degradation pathway.
  Evidence for the pathway: by sequence model
